Supt4a (MGI:MGI:107416)
Organism: Mus musculus
Type: Gene Ontology causal activity model

Annotated activities:
- Supt4a acts causally upstream of or within negative regulation of transcription elongation by RNA polymerase II [PMID 21670248]